TARS1 (threonyl-tRNA synthetase)
Signalling relations curated in SPIKE. Organism: Homo sapiens.

Upstream: ATM regulates (effect not stated) TARS1 by phosphorylation. Shelly
Interacts with: IKBKE (Y2H) [PMID 17145710]; TRAF6 (Y2H) [PMID 17145710, 17353931]; MCC (Y2H) [PMID 17145710, 17353931]; HLA-B (Y2H) [PMID 17145710]; ELF3 (Y2H) [PMID 17145710, 17353931]; HARS1 (IP) [PMID 16189514]; NDRG1 (Y2H) [PMID 17145710]; PRKAB1 (Y2H) [PMID 17145710]; VHL (Y2H) [PMID 17145710, 17353931]; ARF6 (Y2H) [PMID 17145710]; BCAR3 (Y2H) [PMID 17145710, 17353931]